A KEGG ortholog group

This ortholog is mediator of RNA polymerase II transcription subunit 2.
KEGG ortholog K15154
Symbol: MED2

Genes in model organisms
- Saccharomyces cerevisiae (budding yeast): MED2
